Type: chemical
Organism: Homo sapiens

Targets:
- [this chemical] down-regulates the activity of UGT1A1 by chemical inhibition. PMID 21030469

Regulator: ketoconazole
Identifier: CHEBI:47519